ZNF143: pathway-derived functional interactions
Reactome functional interaction network. Organism: Homo sapiens.

- ZNF143 acts on [catalysis, same complex, shared input] ELL, ELL2, ELL3, ICE1, ICE2, INTS1, INTS10, INTS11, INTS12, INTS13, INTS14, INTS2, INTS3, INTS4, INTS5, INTS6, INTS7, INTS8, INTS9, NABP1, NABP2, ZC3H8.
- ZNF143 acts on [expression control, same complex, shared input] CCNK.
- ZNF143 acts on [expression control] ASCL1, BCLAF1, DMRT2, GSC, IRX4, TFCP2L1.
- ZNF143 is acted on by [activation] PCF11, SSU72, SUPT4H1, SUPT5H.
- ZNF143 is acted on by [expression control, same complex, shared input] SP1.
- ZNF143 is acted on by [expression control] FOS, NFYA, NFYB, PBX3, SIN3A, SP2, TAF1, YY1.
- ZNF143 is functionally linked, without direction, to [same complex, shared input] BDP1, BRF2, CCNT1, CCNT2, CDK7, CDK9, CRCP, GTF2A1, GTF2A2, GTF2B, GTF2E1, GTF2E2, GTF2F1, GTF2F2, NCBP1, NCBP2, PHAX, POLR1C, POLR1D, POLR2A, POLR2B, POLR2C, POLR2D, POLR2E, POLR2F, POLR2G, POLR2H, POLR2I, POLR2J, POLR2K, POLR2L, POLR3A, POLR3B, POLR3C, POLR3D, POLR3E, POLR3F, POLR3G, POLR3GL, POLR3H, POLR3K, POU2F1, POU2F2, RPAP2, RPRD1A, RPRD1B, RPRD2, SNAPC1, SNAPC2, SNAPC3, SNAPC4, SNAPC5, SRRT, TAF11, TAF13, TAF5, TAF6, TAF8, TAF9, TBP.